Causal activity model. Organism: Mus musculus.

1. L-glutamine transmembrane transporter activity, enabled by Slc38a1 [direct assay: PMID 11325958]
   L-glutamine zwitterion => L-glutamine zwitterion
   occurs in: plasma membrane [PMID 11325958]
   is causally upstream of step 2 (Gls glutaminase activity)
2. glutaminase activity, enabled by Gls [direct assay, mutant phenotype: PMID 16641247, PMID 22228304, PMID 9170104]
   water + L-glutamine zwitterion => ammonium + L-glutamate(1-)
   occurs in: mitochondrial matrix [PMID 22228304]
   part of: L-glutamine catabolic process (primary input L-glutamine zwitterion) [PMID 16641247]
   small-molecule activator (+): hydrogenphosphate [PMID 22228304]
   provides input for step 3 (Aldh18a1 delta1-pyrroline-5-carboxylate synthetase (NADP+) activity)
3. delta1-pyrroline-5-carboxylate synthetase (NADP+) activity, enabled by Aldh18a1 [direct assay: PMID 10037775]
   hydron + NADPH + L-glutamate(1-) + ATP(4-) => NADP(+) + hydrogenphosphate + ADP(3-) + L-glutamic 5-semialdehyde zwitterion
   occurs in: mitochondrial matrix [PMID 40355545]
   part of: L-glutamate catabolic process (part of L-glutamine catabolic process (primary input L-glutamine zwitterion)) [PMID 10037775]
   is constitutively upstream of step 4 (Pycr2 pyrroline-5-carboxylate reductase activity)
4. pyrroline-5-carboxylate reductase activity, enabled by Pycr2 [genetic interaction: PMID 33734376]
   hydron + (S)-1-pyrroline-5-carboxylate + NADH(2-) => NAD(1-) + L-proline zwitterion
   occurs in: mitochondrial matrix [PMID 33734376]
   part of: L-glutamate catabolic process (part of L-glutamine catabolic process (primary input L-glutamine zwitterion)) [PMID 33734376]

Gene products: Aldh18a1, Gls, Pycr2, Slc38a1

Model: Glutamine catabolic process 6 (Mouse)